Drug: Duloxetine (INN)
KEGG drug D07880
Also called: Yentreve (TN)

Properties:
- Formula: C18H19NOS
- Exact mass: 297.1187
- Mol weight: 297.42

Efficacy:
- Antidepressant, Serotonin-noradrenaline reuptake inhibitor (SNRI)

Targets:
- SLC6A4 (HTT)
- SLC6A2 (NAT1)

Pathways of the targets:
- Synaptic vesicle cycle (hsa04721)
- Serotonergic synapse (hsa04726)

Metabolism:
- Enzyme: CYP1A2; CYP2D6

Interactions:
- CYP inhibition: CYP2D6

Class:
- Neuropsychiatric agent
- DG01658  Serotonin and norepinephrine reuptake inhibitor (SNRI)
- Metabolizing enzyme substrate
- DG01892  CYP1A2 substrate
- DG01644  CYP2D6 substrate
- Metabolizing enzyme inhibitor
- DG01645  CYP2D6 inhibitor

Classification:
- Anatomical Therapeutic Chemical (ATC) classification > N NERVOUS SYSTEM > N06 PSYCHOANALEPTICS > N06A ANTIDEPRESSANTS > N06AX Other antidepressants > N06AX21 Duloxetine
- Drug groups > Neuropsychiatric agent > DG01658  Serotonin and norepinephrine reuptake inhibitor (SNRI) > DG00962  Duloxetine
- Drug groups > Metabolizing enzyme substrate > DG01892  CYP1A2 substrate > DG00962  Duloxetine
- Drug groups > Metabolizing enzyme substrate > DG01644  CYP2D6 substrate > DG00962  Duloxetine
- Drug groups > Metabolizing enzyme inhibitor > DG01645  CYP2D6 inhibitor > DG00962  Duloxetine
- Target-based classification of drugs > Transporters > Solute carrier family > SLC6 > SLC6A2 (NAT1)
- Target-based classification of drugs > Transporters > Solute carrier family > SLC6 > SLC6A4 (HTT)
- New drug approvals in Europe [br08329.html] > European public assessment reports (EPAR) authorised medicine
- Drug metabolizing enzymes and transporters [br08309.html] > Drug metabolizing enzymes

Comment:
- Fluoxetine derivative
- ATC code: N06AX21
- Chemical structure group: DG00962
- Product (DG00962): D01179<JP/US>

Cross-references:
- CAS: 116539-59-4
- PubChem: 96024576
- PDB-CCD: 29E[PDBj]
- LigandBox: D07880
- J-GLOBAL: J550.708A
